L-proline biosynthesis in Polynucleobacter asymbioticus (strain DSM 18221 / CIP 109841 / QLW-P1DMWA-1) (Polynucleobacter necessarius subsp. asymbioticus)

Class: Amino-acid biosynthesis

Sub-pathway: L-glutamate 5-semialdehyde from L-glutamate
Step 2 of 2: Gamma-glutamyl phosphate reductase, gene proA (Pnuc_0235), UniProt A4SVE2, EC 1.2.1.41
  L-glutamate 5-semialdehyde + phosphate + NADP(+) = L-glutamyl 5-phosphate + NADPH + H(+) [RHEA:19541]
  Location: Cytoplasm
  Evidence for the pathway: by sequence model
